GPR126 regulates both radial sorting and myelination
Adhesion G-Protein Coupled Receptors and Extracellular Matrix Proteins: Roles in Myelination and Glial Cell Development. Paulomi Mehta, et al. Dev Dyn. ;246(4):275-284. PMC5354951, F3

GPR126 regulates both radial sorting and myelination. A) Immature SCs migrate through the PNS, enveloping several axons before undergoing radial sorting and then proceeding down one of two distinct pathways. The first pathway involves the SC selecting and ensheathing a single axon (as a promyelinating SC) and then continuing on to myelinate that specific axon. The second involves becoming a non-myelinating SC that creates “Remak bundles” of non-myelinated axons. These Remak cells also play important roles in repair of myelin damage. The developmental expression of GPR126 is not known. However, current literature suggests that GPR126 is expressed in both immature and mature SCs. Loss of GPR126 leads to a breakdown in both pathways, with SCs arrested in the promyelinating phase, as well as decreased numbers of non-myelinating SCs. B) Collagen IV binds to GPR126 in the region of the CUB-PTX domains which leads to elevation of cAMP. C) In the beginning stages of development, laminin-211 exists as monomers and does not have sufficient interaction with GPR126 to stimulate downstream cAMP signaling. As the basal lamina matures, laminin-211 self-polymerizes and generates adequate force to facilitate GPR126 tethered agonist mediated signaling, increasing downstream cAMP and initiating myelin formation. D) The most recently discovered ligand of GPR126 is PrPc, a prion protein, that has an amino-terminal flexible tail that contains a cAMP inducing domain similar to that found on collagen IV. Application of this moiety was enough to induce a GPR126-dependent cAMP response.CUB, C1r/C1s domain; PTX, pentraxin domain.

Text mining of the figure suggests these Homo sapiens genes: COL6A1, COL6A2, COL6A3, COL6A5, COL6A6, COL7A1, COL8A1, COL8A2, COL9A1, COL9A2, COL9A3, COL10A1, COL11A1, COL11A2, COL12A1, COL13A1, COL14A1, COL15A1, COL16A1, COL17A1, COL18A1, COL19A1, COL20A1, COL21A1, COL22A1, COL23A1, COL24A1, COL25A1, COL26A1, COL27A1, COL28A1, COL1A1, COL1A2, COL4A1, COL4A2, COL4A3, COL4A4, COL4A5, COL4A6, COL5A1, COL5A2, COL5A3, APP, AAAS, AAA1, NBEAL2, ADGRG6
